Text mining of the figure suggests these Homo sapiens genes: POLE, SLK, APC, PRC1, CDC7, SMC3

Caption: The expression of the known genes involved in polo signaling in PAH HPASMC. The diagram shows the differentially expressed genes in polo like kinase signaling pathway in IPAH HPASMC. Green indicates downregulation, red indicates upregulation, and color intensity is proportional to fold change. HPAH and IPAH displayed similar changes. CCNB2: cyclin B2; CDC20: cell division cycle 20; CDK1: cyclin-dependent kinase 1; KIF11: kinesin family member 11; KIF23: kinesin family member 23; PLK1: polo-like kinase 1; PLK4: polo-like kinase 4; PPP2R1B: protein phosphatase 2, regulatory subunit A, beta.
Paper: DNA Microarray and Signal Transduction Analysis in Pulmonary Artery Smooth Muscle Cells From Heritable and Idiopathic Pulmonary Arterial Hypertension Subjects. Jun Yu, et al. J Cell Biochem. ;116(3):386-397. PMC4391824, F3
Pathway figure: Expression of the known genes involved in polo signaling in PAH HPASMC
